MNXR181196: alcohol dehydrogenase [NAD(P)+]

Reaction: (2E)-geranial + NADPH = (1S,5S)-carveol + NADP(+)
Not balanced or not checked.
EC numbers: 1.1.1.71 (alcohol dehydrogenase [NAD(P)(+)])

The same reaction in each source database:
- ModelSEED rxn35860 (alcohol dehydrogenase [NAD(P)+]; ALCOHOL-DEHYDROGENASE-NADP+-RXN.c.metaexp.CPD-10052_GERANIAL_NADP_NADPH; alcohol dehydrogenase [NAD(P)]; alcohol:NAD(P)+ oxidoreductase; aldehyde reductase (NADPH/NADH); retinal reductase): NADP + H+ + (4S,6S)-cis-Carveol = NADPH + Geranial
